Reaction: formate [side 1] + chloride [side 2] = formate [side 2] + chloride [side 1]
Mass and charge balanced. Transport between compartments.
Compounds:
- formate (MNXM39; chebi:15740), CHO2, charge -1, SMILES [H]C(=O)[O-]
- chloride (MNXM735978; chebi:17996), Cl, charge -1, SMILES [Cl-]

The same reaction in each source database:
- Rhea: formate(in) + chloride(out) = formate(out) + chloride(in)
- SABIO-RK: Cl- [outside] + Formate [inside] <=> Cl- [inside] + Formate [outside]

Names: 14197

Source identifiers: Rhea 72267, SABIO-RK 14197#2
MetaNetX MNXR172096
